peptide amidase (EC 3.5.1.-): catalytic mechanism

Peptide amidase (PAM) from Strenotrophomonas maltophilia (a gram-negative bacterium) catalyses the hydrolysis of the C-terminal amide bond in peptide amides. It is very regio-selective, and those terminal bonds in amino acid side chains are not hydrolysed. PAM belongs to the amidase signature (AS) family, most of which display hydrolase activity. The natural function of periplasmatic PAM is not known.
Reference protein: Q9ZIV5
Reaction: N-acylammonia (CHEBI:83628) + water (CHEBI:15377) => monocarboxylic acid anion (CHEBI:35757) + ammonium (CHEBI:28938)

Catalytic residues:
- Ser202 (Ser202 in PDB 1m21 chain A, CATH 3.90.1300.10): electrostatic stabiliser, proton acceptor, proton donor, proton relay
- Lys123 (Lys123 in PDB 1m21 chain A, CATH 3.90.1300.10): electrostatic stabiliser, proton acceptor, proton donor
- Ser226 (Ser226 in PDB 1m21 chain A, CATH 3.90.1300.10): nucleofuge, nucleophile, proton acceptor, proton donor
- Lys62 (Lys62 in PDB 1ocl chain A, CATH 3.90.1300.10): proton acceptor, proton donor
- Ser131 (Ser131 in PDB 1ocl chain A, CATH 3.90.1300.10): proton acceptor, proton donor
- Thr150 (Thr150 in PDB 1ocl chain A, CATH 3.90.1300.10): 
- Arg158 (Arg158 in PDB 1ocl chain A, CATH 3.90.1300.10): electrostatic stabiliser
- Ser155 (Ser155 in PDB 1ocl chain A, CATH 3.90.1300.10): nucleofuge, nucleophile, proton acceptor, proton donor
- Thr152 (Thr152 in PDB 1ocl chain A, CATH 3.90.1300.10), main-N: electrostatic stabiliser
- Gly153 (Gly153 in PDB 1ocl chain A, CATH 3.90.1300.10), main-N: electrostatic stabiliser
- Gly154 (Gly154 in PDB 1ocl chain A, CATH 3.90.1300.10), main-N: electrostatic stabiliser

Mechanism proposal 1 (rating 3 of 3): The catalytic mechanism of Ser-Ser-Lys catalytic triad contains five sequential steps: (i) nucleophilic attack of serine on the carbonyl group of the substrate, forming the first tetrahedral intermediate, (ii) formation of an acyl–enzyme complex, (ii) release of an ammonia product, (iv) nucleophilic attack of a water molecule forming the second tetrahedral intermediate, and (iv) the release of the product of the reaction, the carboxylic acid.
Step 1. Ser155 is ionized through proton transfer from this amino acid residue to (cis)Ser131. In the same step, the proton bonded to (cis)Ser131 migrates to Lys62.
Step 2. Ser155 performs nucleophilic attacks towards the carbonyl carbon of malonamate substrate, leading to formation of a tetrahedral adduct. The negatively charged carbonyl group of the amide of the substrate is stabilized by hydrogen bonding provided by the NH groups of the oxyanion pocket.
Step 3. The amide group of the tetrahedral intermediate is protonated by (cis)Ser131. At the same time, one proton migrates back from the positively charged Lys62 to (cis)Ser131.
Step 4. Formation and release of the first product - ammonia.
Step 5. The hydroxyl group coming from the water molecule becomes attached to carbon C4 of the acyl–enzyme complex. At the same time, Ser131 and Lys62 are subsequently protonated.
Step 6. Formation and release of the second product - malonate.
Step 7. Regeneration of the original catalytic residues: Ser155 is protonated by proton transfer from Ser131, (cis)Ser131 also become protonated and Lys62 returns to its neutral form.
Chemical components: bimolecular nucleophilic addition, overall product formed, bimolecular elimination, overall reactant used, intermediate formation, proton transfer, intramolecular elimination
References: An Alternative Mechanism for Amidase Signature Enzymes (PMID:12367528)

Mechanism proposal 2 (rating 1 of 3): Ser 226 acts as the primary nucleophile and attacks the amide carbonyl carbon atom. Simultaneously, Ser 202 protonates the substrate carbonyl oxygen, and deprotonates Ser 226. A tetrahedral intermediate is formed. Lys 123 acts to decrease the nucleophilicity of Ser 202, and increase its ability to protonate the carbonyl oxygen. Lys 123 protonates Ser 202 which in turn protonates the amido group of the substrate, creating NH3, a good leaving group. Lys 123 deprotonates Ser 202 which in turn deprotonates the O atom of the substrate, causing the reformation of the carbonyl with the elimination of NH3. Hydrolysis of the enzyme-acyl intermediate is carried out by nucleophilic attack of a water molecule, which is simultaneously deprotonated by the leaving group Ser 226.
Step 1. Ser226 as the primary nucleophile attacks the amide carbonyl carbon atom. Simultaneously, the substrate carbonyl group is protonated by Ser202, which in turn deprotonates Ser226.
Step 2. The amido group is protonated by Ser202 to form a plausible leaving group. Ser202 accepts a proton from Lys123.
Step 3. Lys123 deprotonates Ser202 which allows it to deprotonate the hydroxyl group which initiates elimination resulting in the release of ammonia.
Step 4. Ser226 abstracts a protonf rom water enabling it to nucleophilically attack the carbon of the acyl-enzyme bond which results in the cleavage of the acyl-enzyme.
Chemical components: bimolecular nucleophilic addition, enzyme-substrate complex formation, overall product formed, native state of enzyme regenerated, hydrolysis, enzyme-substrate complex cleavage, unimolecular elimination by the conjugate base, intermediate collapse, overall reactant used, intermediate formation, proton transfer
References: An Alternative Mechanism for Amidase Signature Enzymes (PMID:12367528); The mechanism of the Ser-(cis)Ser-Lys catalytic triad of peptide amidases. (PMID:28453015)
